Target: SLC2A8
Organism: Homo sapiens
Identifier: Q9NY64
Protein name: Solute carrier family 2, facilitated glucose transporter member 8

Regulation collected from pathway and interaction resources:
AR (Androgen receptor) regulates transcription of SLC2A8 [HTRIdb; PMID 20610535]

Intercellular roles and location: cell surface, intracellular, plasma membrane, receptor, transmembrane, transporter